Activation, Latent Transforming Growth Factor Beta 1
Key event 1468, AOP-Wiki

Level of organisation: Molecular
Downstream events: Activation, Transforming Growth Factor beta pathway

Part of:
- Latent Transforming Growth Factor beta1 activation leads to pulmonary fibrosis (AOP 241, as molecular initiating event)